Organism: Shewanella denitrificans (strain OS217 / ATCC BAA-1090 / DSM 15013)

Member: 4-hydroxybenzoate octaprenyltransferase, gene ubiA (Sden_0483), UniProt Q12S01, EC 2.5.1.39
  all-trans-octaprenyl diphosphate + 4-hydroxybenzoate = 4-hydroxy-3-(all-trans-octaprenyl)benzoate + diphosphate [RHEA:27782]
  Cofactors: Mg(2+)
  Location: Cell inner membrane; Multi-pass membrane protein
  Function: Catalyzes the prenylation of para-hydroxybenzoate (PHB) with an all-trans polyprenyl group. Mediates the second step in the final reaction sequence of ubiquinone-8 (UQ-8) biosynthesis, which is the condensation of the polyisoprenoid side chain with PHB, generating the first membrane-bound Q intermediate 3-octaprenyl-4-hydroxybenzoate.
  Evidence for the pathway: by sequence model
Member: Probable chorismate pyruvate-lyase, gene ubiC (Sden_0095), UniProt Q12T34, EC 4.1.3.40
  chorismate = 4-hydroxybenzoate + pyruvate [RHEA:16505]
  Location: Cytoplasm
  Function: Removes the pyruvyl group from chorismate, with concomitant aromatization of the ring, to provide 4-hydroxybenzoate (4HB) for the ubiquinone pathway.
  Evidence for the pathway: by sequence model
Member: 3-octaprenyl-4-hydroxybenzoate carboxy-lyase, gene ubiD (Sden_3059), UniProt Q12JN9, EC 4.1.1.98
  a 4-hydroxy-3-(all-trans-polyprenyl)benzoate + H(+) = a 2-(all-trans-polyprenyl)phenol + CO2 [RHEA:41680]
  Cofactors: prenylated FMN, Mn(2+)
  Location: Cell membrane; Peripheral membrane protein
  Function: Catalyzes the decarboxylation of 3-octaprenyl-4-hydroxy benzoate to 2-octaprenylphenol, an intermediate step in ubiquinone biosynthesis.
  Evidence for the pathway: by sequence model
Member: Ubiquinone/menaquinone biosynthesis C-methyltransferase UbiE, gene ubiE (Sden_0461), UniProt Q12S23, EC 2.1.1.163, 2.1.1.201
  a 2-demethylmenaquinol + S-adenosyl-L-methionine = a menaquinol + S-adenosyl-L-homocysteine + H(+) [RHEA:42640]
  a 2-methoxy-6-(all-trans-polyprenyl)benzene-1,4-diol + S-adenosyl-L-methionine = a 5-methoxy-2-methyl-3-(all-trans-polyprenyl)benzene-1,4-diol + S-adenosyl-L-homocysteine + H(+) [RHEA:28286]
  Function: Methyltransferase required for the conversion of demethylmenaquinol (DMKH2) to menaquinol (MKH2) and the conversion of 2-polyprenyl-6-methoxy-1,4-benzoquinol (DDMQH2) to 2-polyprenyl-3-methyl-6-methoxy-1,4-benzoquinol (DMQH2).
  Evidence for the pathway: by sequence model
Regulator: Probable protein kinase UbiB, gene ubiB (Sden_0459), UniProt Q12S25, EC 2.7.-.-
  Location: Cell inner membrane; Multi-pass membrane protein
  Function: Is probably a protein kinase regulator of UbiI activity which is involved in aerobic coenzyme Q (ubiquinone) biosynthesis.

Pathway: ubiquinone biosynthesis (cofactor biosynthesis) in Shewanella denitrificans (strain OS217 / ATCC BAA-1090 / DSM 15013).
